Text mining of the figure suggests these Homo sapiens genes: ALG1, ALG3, ALG6

Caption: (A) The dolichol-linked oligosaccharide (DLO) biosynthesis pathway. (B) The schematic diagram of Man9GlcNAc2-PP-Phy enzymatic synthesis pathway in vitro.
Paper: Recent Progress in Chemo-Enzymatic Methods for the Synthesis of N-Glycans. Qiang Chao, et al. Front Chem. 2020;8:513. PMC7309569, F3
Pathway figure: The dolichol-linked oligosaccharide (DLO) biosynthesis pathway
